MIBiG BGC0002306: freyrasin

Organism: Paenibacillus polymyxa ATCC 842 (NCBI taxon 1036171)
Biosynthetic class: ribosomal, RiPP
Locus: NZ_GL905390.1, positions 5655747-5659282. Evidence linking the locus to the compound: Heterologous expression; Enzymatic assays
Annotation: completeness unknown, quality questionable.

Compounds
freyrasin

Genes, in cluster order
PPT_RS29035 (WP_019688961.1; 49 aa, + strand): freyrasin family ranthipeptide
PPT_RS0126495 (WP_019688962.1; 467 aa, + strand): radical SAM protein. predicted role: biosynthetic; domains Ranthipeptide_rSAM_RRE, Quinohemoprotein_rSAM_RRE, Fer4_12, PF04055, TIGR04085
PPT_RS0126500 (WP_019688963.1; 576 aa, + strand): ABC transporter ATP-binding protein. predicted role: transport

References: PMID 21742878, doi:10.1128/JB.05447-11